RHEA:17541: aryl-alcohol oxidase

Enzyme classification: EC 1.1.3.7, aryl-alcohol oxidase
Equation: an aromatic primary alcohol + O2 = an aromatic aldehyde + H2O2
Left side:
- an aromatic primary alcohol [aromatic primary alcohol]: CHEBI:33857; formula CH3OR, charge 0; SMILES *CO
- O2 [dioxygen]: CHEBI:15379; formula O2, charge 0; SMILES O=O
Right side:
- an aromatic aldehyde [arenecarbaldehyde]: CHEBI:33855; formula CHOR, charge 0; SMILES *C=O
- H2O2 [hydrogen peroxide]: CHEBI:16240; formula H2O2, charge 0; SMILES OO
Reaction SMILES (left to right): *C([H])([H])O.O=O>>*C([H])=O.[H]OO[H]
Status: approved, chemically balanced.
Gene Ontology function: GO:0047682 aryl-alcohol oxidase activity
Cross-references: MetaCyc ARYL-ALCOHOL-OXIDASE-RXN; KEGG R01491
Specific form of: a primary alcohol + O2 = an aldehyde + H2O2 (RHEA:19829)
General form of 12 reaction(s):
- 4-nitrobenzyl alcohol + O2 = 4-nitrobenzaldehyde + H2O2 (RHEA:80379)
- benzyl alcohol + O2 = benzaldehyde + H2O2 (RHEA:80383)
- 3-nitrobenzyl alcohol + O2 = 3-nitrobenzaldehyde + H2O2 (RHEA:80431)
- 4-methylbenzyl alcohol + O2 = 4-methylbenzaldehyde + H2O2 (RHEA:80435)
- 3-methylbenzyl alcohol + O2 = 3-methylbenzaldehyde + H2O2 (RHEA:80439)
- 2-methylbenzyl alcohol + O2 = 2-methylbenzaldehyde + H2O2 (RHEA:80443)
- 3-hydroxybenzyl alcohol + O2 = 3-hydroxybenzaldehyde + H2O2 (RHEA:80447)
- salicyl alcohol + O2 = salicylaldehyde + H2O2 (RHEA:80451)
- 2,4-dimethylbenzyl alcohol + O2 = 2,4-dimethylbenzaldehyde + H2O2 (RHEA:80455)
- 3,4-dimethylbenzyl alcohol + O2 = 3,4-dimethylbenzaldehyde + H2O2 (RHEA:80459)
- 3,5-dimethylbenzyl alcohol + O2 = 3,5-dimethylbenzaldehyde + H2O2 (RHEA:80463)
- 4-ethylbenzyl alcohol + O2 = 4-ethylbenzaldehyde + H2O2 (RHEA:80467)

Literature: PMID:13821599
